Catenin (Catenin)
Organism: Homo sapiens
Source: TCDB, family

Members (4):
1. CTNND1, KLHL2, KLHL3, PKP2